PI3K-Akt signaling pathway
Signed signalling graph, receptors to effectors. Organism: Homo sapiens.
Genes (340): AKT1, AKT2, AKT3, ANGPT1, ANGPT2, ANGPT4, ATF2, ATF4, ATF6B, BAD, BCL2, BCL2L1, BCL2L11, C8orf44-SGK3, CASP9, CCND1, CCND2, CCND3, CCNE1, CCNE2, CD19, CDC37, CDK2, CDK4, CDK6, CDKN1A, CDKN1B, CHAD, CHRM1, CHRM2, CHUK, COL1A1, COL1A2, COL2A1, COL4A1, COL4A2, COL4A3, COL4A4, COL4A5, COL4A6, COL6A1, COL6A2, COL6A3, COL6A5, COL6A6, COL9A1, COL9A2, COL9A3, COMP, CREB1, CREB3, CREB3L1, CREB3L2, CREB3L3, CREB3L4, CREB5, CRTC2, CSF1, CSF1R, CSF3, CSF3R, CSH1, CSH2, DDIT4, EFNA1, EFNA2, EFNA3, EFNA4, EFNA5, EGF, EGFR, EIF4B, EIF4E, EIF4E1B, EIF4E2, EIF4EBP1, EPHA2, EPO, EPOR, F2R, FASLG, FGF1, FGF10, FGF11, FGF12, FGF13, FGF14, FGF16, FGF17, FGF18, FGF19, FGF2, FGF20, FGF21, FGF22, FGF23, FGF3, FGF4, FGF5, FGF6, FGF7, FGF8, FGF9, FGFR1, FGFR2, FGFR3, FGFR4, FLT1, FLT4, FN1, FOXO3, G6PC1, G6PC2, G6PC3, GH1, GH2, GHR, GNB1, GNB2, GNB3, GNB4, GNB5, GNG10, GNG11, GNG12, GNG13, GNG2, GNG3, GNG4, GNG5, GNG7, GNG8, GNGT1, GNGT2, GRB2, GSK3B, GYS1, GYS2, HGF, HRAS, HSP90AA1, HSP90AB1, HSP90B1, IBSP, IFNA1, IFNA10, IFNA13, IFNA14, IFNA16, IFNA17, IFNA2, IFNA21, IFNA4, IFNA5, IFNA6, IFNA7, IFNA8, IFNAR1, IFNAR2, IFNB1, IGF1, IGF1R, IKBKB, IKBKG, IL2, IL2RA, IL2RB, IL2RG, IL3, IL3RA, IL4, IL4R, IL6, IL6R, IL7, IL7R, INS, INSR, IRS1, ITGA1, ITGA10, ITGA11, ITGA2, ITGA2B, ITGA3, ITGA4, ITGA5, ITGA6, ITGA7, ITGA8, ITGA9, ITGAV, ITGB1, ITGB3, ITGB4, ITGB5, ITGB6, ITGB7, ITGB8, JAK1, JAK2, JAK3, KDR, KIT, KITLG, KRAS, LAMA1, LAMA2, LAMA3, LAMA4, LAMA5, LAMB1, LAMB2, LAMB3, LAMB4, LAMC1, LAMC2, LAMC3, LOC102723407, LPAR1, LPAR2, LPAR3, LPAR4, LPAR5, LPAR6, MAP2K1, MAP2K2, MAPK1, MAPK3, MCL1, MDM2, MET, MLST8, MTCP1, MTOR, MYB, MYC, NFKB1, NGF, NGFR, NOS3, NR4A1, NRAS, OSM, OSMR, PCK1, PCK2, PDGFA, PDGFB, PDGFC, PDGFD, PDGFRA, PDGFRB, PDPK1, PGF, PHLPP1, PHLPP2, PIK3AP1, PIK3CA, PIK3CB, PIK3CD, PIK3CG, PIK3R1, PIK3R2, PIK3R3, PIK3R5, PKN1, PKN2, PKN3, PPP2CA, PPP2CB, PPP2R1A, PPP2R1B, PPP2R2A, PPP2R2B, PPP2R2C, PPP2R2D, PPP2R3A, PPP2R3B, PPP2R3C, PPP2R5A, PPP2R5B, PPP2R5C, PPP2R5D, PPP2R5E, PRKAA1, PRKAA2, PRKCA, PRL, PRLR, PTEN, PTK2, RAC1, RAF1, RBL2, RELA, RELN, RHEB, RPS6, RPS6KB1, RPS6KB2, RPTOR, RXRA, SGK1, SGK2, SGK3, SOS1, SOS2, SPP1, STK11, SYK, TCL1A, TCL1B, TEK, THBS1, THBS2, THBS3, THBS4, THEM4, TLR2, TLR4, TNC, TNN, TNR, TNXB, TP53, TSC1, TSC2, VEGFA, VEGFB, VEGFC, VEGFD, VTN, VWF, YWHAB, YWHAE, YWHAG, YWHAH, YWHAQ, YWHAZ

- YWHAQ (any of YWHAQ, YWHAB, YWHAE, YWHAG, YWHAH, YWHAZ) inhibits (-) FOXO3; BAD
- adenosine 5'-monophosphate activates (+) PRKAA1
- MTCP1 (any of MTCP1, TCL1A, TCL1B) activates (+) AKT3
- PTEN inhibits (-) 1-phosphatidyl-1D-myo-inositol 3,4,5-trisphosphate
- LPAR6 GNB5 (any of LPAR6, CHRM1, CHRM2, LPAR1, F2R, LPAR3, LPAR4, LPAR5, LPAR2, GNB5, GNB1, GNB2, GNB3, GNG3, GNG4, GNG5, GNG7, GNG10, GNG11, GNGT1, GNGT2, GNG13, GNG2, GNG12, GNB4, GNG8) activates (+) PIK3R5
- PIK3R5 (any of PIK3R5, PIK3CG) activates (+) 1-phosphatidyl-1D-myo-inositol 3,4,5-trisphosphate
- CSF1 (any of CSF1, EFNA1, EFNA2, EFNA3, EFNA4, EFNA5, EGF, FGF1, FGF2, FGF3, FGF4, FGF5, FGF6, FGF7, FGF8, FGF9, FGF10, FGF11, FGF12, FGF13, FGF14, VEGFD, FGF20, FGF21, FGF22, ANGPT1, ANGPT2, HGF, IGF1, INS, KITLG, NGF, ANGPT4, PDGFA, PDGFB, PGF, PDGFC, VEGFA, VEGFB, VEGFC, PDGFD, FGF23, FGF18, FGF17, FGF16, FGF19) activates (+) CSF1R
- CSF1R (any of CSF1R, EGFR, EPHA2, FGFR1, FGFR3, FGFR2, FGFR4, FLT1, FLT4, IGF1R, INSR, KDR, KIT, MET, NGFR, PDGFRA, PDGFRB, TEK) activates (+) IRS1; GRB2
- GRB2 activates (+) SOS1
- SOS1 (any of SOS1, SOS2) activates (+) HRAS
- HRAS (any of HRAS, KRAS, NRAS) activates (+) PIK3CA; RAF1
- IRS1 activates (+) PIK3CA
- THEM4 inhibits (-) AKT3
- PPP2R3B (any of PPP2R3B, PPP2R3C, PPP2CA, PPP2CB, PPP2R1A, PPP2R1B, PPP2R2A, PPP2R2B, PPP2R2C, PPP2R3A, PPP2R5A, PPP2R5B, PPP2R5C, PPP2R5D, PPP2R5E, PPP2R2D) inhibits (-) AKT3
- HSP90AA1 CDC37 (any of HSP90AA1, HSP90AB1, HSP90B1, CDC37) activates (+) AKT3
- DDIT4 activates (+) TSC2 TSC1
- STK11 activates (+) PRKAA1
- PRKAA1 (any of PRKAA1, PRKAA2) activates (+) TSC2 TSC1
- CRTC2 activates (+) AKT3
- PHLPP2 (any of PHLPP2, PHLPP1) inhibits (-) AKT3
- 102723407 SYK activates (+) PIK3AP1 CD19
- PIK3AP1 CD19 activates (+) PIK3CA
- MTOR activates (+) RPS6KB1
- LAMC3 (any of LAMC3, CHAD, COL1A1, COL1A2, COL2A1, COL4A1, COL4A2, COL4A3, COL4A4, COL4A5, COL4A6, COL6A1, COL6A2, COL6A3, COL9A1, COL9A2, COL9A3, COMP, COL6A6, LAMB4, FN1, COL6A5, LAMA1, TNC, IBSP, LAMA2, LAMA3, LAMA4, LAMA5, LAMB1, LAMB2, LAMB3, LAMC1, LAMC2, RELN, TNN, SPP1, THBS1, THBS2, THBS3, THBS4, TNR, TNXB, VTN, VWF) activates (+) ITGA11 ITGB1 PTK2
- ITGA11 ITGB1 PTK2 (any of ITGA11, ITGA6, ITGA1, ITGA2, ITGA2B, ITGA3, ITGA4, ITGA5, ITGA7, ITGA9, ITGAV, ITGA10, ITGA8, ITGB1, ITGB3, ITGB4, ITGB5, ITGB6, ITGB7, ITGB8, PTK2) activates (+) PIK3CA
- TLR2 (any of TLR2, TLR4) activates (+) RAC1
- RAC1 activates (+) PIK3CA
- CSF3 (any of CSF3, CSH1, CSH2, EPO, GH1, GH2, IFNA1, IFNA2, IFNA4, IFNA5, IFNA6, IFNA7, IFNA8, IFNA10, IFNA13, IFNA14, IFNA16, IFNA17, IFNA21, IFNB1, IL2, IL3, IL4, IL6, IL7, OSM, PRL) activates (+) CSF3R JAK1
- CSF3R JAK1 (any of CSF3R, EPOR, GHR, IFNAR1, IFNAR2, IL2RA, IL2RB, IL2RG, IL3RA, IL4R, IL6R, IL7R, PRLR, OSMR, JAK1, JAK2, JAK3) activates (+) PIK3CA
- PIK3CA (any of PIK3CA, PIK3CB, PIK3CD, PIK3R1, PIK3R2, PIK3R3) activates (+) 1-phosphatidyl-1D-myo-inositol 3,4,5-trisphosphate
- 1-phosphatidyl-1D-myo-inositol 3,4,5-trisphosphate activates (+) AKT3; PDPK1
- PDPK1 activates (+) PRKCA; PKN3; C8orf44-SGK3; AKT3; RPS6KB1
- RPS6KB1 (any of RPS6KB1, RPS6KB2) activates (+) RPS6; EIF4B
- EIF4B activates (+) Initiation factor
- AKT3 (any of AKT3, AKT1, AKT2) activates (+) MDM2; CHUK; NOS3; CREB3
- AKT3 (any of AKT3, AKT1, AKT2) inhibits (-) NR4A1; TSC2 TSC1; GSK3B; FOXO3; BAD; CDKN1A; CDKN1B; CASP9; RAF1
- RAF1 activates (+) MAP2K1
- MAP2K1 (any of MAP2K1, MAP2K2) activates (+) MAPK1
- MAPK1 (any of MAPK1, MAPK3) activates (+) Cell cycle
- CASP9 activates (+) Apoptosis
- CDKN1B inhibits (-) CCND1 CDK2
- CDKN1A inhibits (-) CCND1 CDK2
- CCND1 CDK2 (any of CCND1, CCND2, CCND3, CCNE1, CCNE2, CDK2, CDK4, CDK6) activates (+) Cell cycle
- BAD inhibits (-) BCL2; BCL2L1
- BCL2L1 activates (+) Apoptosis
- BCL2 activates (+) Apoptosis
- FOXO3 activates (+) CDKN1B; RBL2; FASLG; BCL2L11; PCK1; G6PC
- G6PC (any of G6PC1, G6PC2, G6PC3) activates (+) Gluconeogenesis
- PCK1 (any of PCK1, PCK2) activates (+) Gluconeogenesis
- BCL2L11 activates (+) Apoptosis
- FASLG activates (+) Apoptosis
- RBL2 activates (+) Cell cycle
- CDKN1B activates (+) Cell cycle
- GSK3B inhibits (-) MYC; GYS1; CCND1
- CCND1 activates (+) Cell cycle
- GYS1 (any of GYS1, GYS2) activates (+) Glycogen biosynthesis
- MYC activates (+) Transcription regulation
- TSC2 TSC1 inhibits (-) RHEB
- RHEB activates (+) RPTOR MTOR MLST8
- RPTOR MTOR MLST8 inhibits (-) EIF4EBP1
- EIF4EBP1 inhibits (-) EIF4E
- EIF4E (any of EIF4E, EIF4E1B, EIF4E2) activates (+) Translation regulation
- NR4A1 inhibits (-) RXRA; BCL2
- RXRA activates (+) Host-virus interaction
- CREB3 (any of CREB3, CREB1, ATF2, ATF6B, CREB3L4, ATF4, CREB3L2, CREB3L3, CREB3L1, CREB5) activates (+) BCL2; MCL1
- MCL1 activates (+) Apoptosis
- NOS3 activates (+) Translation regulation
- CHUK (any of CHUK, IKBKB, IKBKG) activates (+) NFKB1
- NFKB1 (any of NFKB1, RELA) activates (+) BCL2L1; MYB
- MYB activates (+) Transcription regulation
- MDM2 inhibits (-) TP53
- TP53 activates (+) Cell cycle
- C8orf44-SGK3 (any of C8orf44-SGK3, SGK2, SGK3, SGK1) activates (+) Apoptosis
- PKN3 (any of PKN3, PKN1, PKN2) activates (+) Transcription regulation / Cell cycle
- PRKCA activates (+) Apoptosis